Organism: Streptococcus pyogenes serotype M49 (strain NZ131)

Member: Glycerol-3-phosphate dehydrogenase [NAD(P)+], gene gpsA (Spy49_0192c), UniProt B5XJM4, EC 1.1.1.94
  dihydroxyacetone phosphate + NADH + H(+) => sn-glycerol 3-phosphate + NAD(+) [RHEA:11092]
  dihydroxyacetone phosphate + NADPH + H(+) => sn-glycerol 3-phosphate + NADP(+) [RHEA:11096]
  Location: Cytoplasm
  Evidence for the pathway: by sequence model

Pathway: glycerophospholipid metabolism (membrane lipid metabolism) in Streptococcus pyogenes serotype M49 (strain NZ131).
